A mathematical model (Saccharomyces cerevisiae)

Compartments: cellMembrane (size 1) GO:0016020; nucleus (size 1) GO:0005634

Species
- Ctelo [nucleus]: initial 64; GO:0000782; GO:0000781
- Utelo [nucleus]: initial 0; GO:0000781
- Cdc13 [nucleus]: initial 300; UniProt P32797 CDC13
- Rad17Utelo [nucleus]: initial 0; UniProt P48581 RAD17; GO:0000781
- Rad17 [nucleus]: initial 70; UniProt P48581 RAD17
- Rad24 [nucleus]: initial 70; UniProt P32641 RAD24
- RPA [nucleus]: initial 4000
- Mec1 [nucleus]: initial 4000; UniProt P38111 MEC1
- ssDNA [nucleus]: initial 0; CHEBI:09160; KEGG C00271
- RPAssDNA [nucleus]: initial 0; KEGG C00271; CHEBI:9160
- RPAssDNA1 [nucleus]: initial 0; KEGG C00271; CHEBI:9160
- RPAssDNA2 [nucleus]: initial 0; KEGG C00271; CHEBI:9160
- Mec1RPAssDNA [nucleus]: initial 0; UniProt P38111 MEC1; KEGG C00271; CHEBI:9160
- ExoXI [nucleus]: initial 70; UniProt P0AEK1 exoX
- ExoXA [nucleus]: initial 0; UniProt P0AEK1 exoX
- Exo1I [nucleus]: initial 670; UniProt P39875 EXO1
- Exo1A [nucleus]: initial 0; UniProt P39875 EXO1
- Rad9I [nucleus]: initial 20; UniProt P14737 RAD9
- Rad9A [nucleus]: initial 0; UniProt P14737 RAD9
- Rad53I [nucleus]: initial 6900; UniProt P22216 RAD53
- Rad53A [nucleus]: initial 0; UniProt P22216 RAD53
- Chk1I [nucleus]: initial 60; UniProt P38147 CHK1
- Chk1A [nucleus]: initial 0; UniProt P38147 CHK1
- Dun1I [nucleus]: initial 3000; UniProt P39009 DUN1
- Dun1A [nucleus]: initial 0; UniProt P39009 DUN1
- ATP [nucleus]: initial 10000; CHEBI:15422
- ADP [nucleus]: initial 1000; CHEBI:16761
- Rad9Kin [nucleus]: initial 0
- recovery [nucleus]: initial 0
- G1 [nucleus]: initial 1; GO:0051318
- S [nucleus]: initial 0; GO:0000084
- G2 [nucleus]: initial 0; GO:0051319
- M [nucleus]: initial 0; GO:0000279
- G1cyclin [nucleus]: initial 0; UniProt P20437 CLN1
- Scyclin [nucleus]: initial 0; UniProt P30283 CLB5
- G2cyclin [nucleus]: initial 0; UniProt P24868 CLB1
- Mcyclin [nucleus]: initial 0; UniProt O14332 rem1
- G1CdkI [nucleus]: initial 1; GO:0019908
- G1CdkA [nucleus]: initial 0; GO:0019908
- SCdkI [nucleus]: initial 1; GO:0019908
- SCdkA [nucleus]: initial 0; GO:0019908
- G2CdkI [nucleus]: initial 1; GO:0019908
- G2CdkA [nucleus]: initial 0; GO:0019908
- MCdkI [nucleus]: initial 1; GO:0019908
- MCdkA [nucleus]: initial 0; GO:0019908
- G1Soff [nucleus]: initial 1; GO:0031575
- G1Son [nucleus]: initial 0; GO:0000082
- SG2off [nucleus]: initial 1; GO:0000115
- SG2on [nucleus]: initial 0; GO:0000115
- G2Moff [nucleus]: initial 1; GO:0031572
- G2Mon [nucleus]: initial 0; GO:0000086
- MG1off [nucleus]: initial 1
- MG1on [nucleus]: initial 0; GO:0000087
- sink [nucleus]: initial 0; fixed
- budscar [cellMembrane]: initial 0; GO:0005621

Reactions
1. Capping: Cdc13 [nucleus] + Utelo [nucleus] => Ctelo [nucleus]
   rate = k1 * Cdc13 * Utelo * kalive
   with k1 = 0.0005
   GO:0016233
2. Uncapping: Ctelo [nucleus] => Cdc13 [nucleus] + Utelo [nucleus]
   rate = k2 * Ctelo * kalive
   with k2 = 0.000385
   GO:0043241
3. Rad17binding: Utelo [nucleus] + Rad17 [nucleus] + Rad24 [nucleus] + ATP [nucleus] => Rad17Utelo [nucleus] + Rad24 [nucleus] + ADP [nucleus]
   rate = k3 * Utelo * Rad17 * Rad24 * ATP * kalive / (5000 + ATP)
   with k3 = 1.5e-08
   GO:0005515, GO:0016887
4. ExoXactivation: ExoXI [nucleus] + Rad17Utelo [nucleus] => ExoXA [nucleus] + Rad17Utelo [nucleus]
   rate = k4 * ExoXI * Rad17Utelo * kalive
   with k4 = 0.01
   GO:0032075
5. ExoXactivity: ExoXA [nucleus] + Rad17Utelo [nucleus] => ExoXA [nucleus] + Rad17Utelo [nucleus] + ssDNA [nucleus]
   rate = k5 * ExoXA * Rad17Utelo * kalive
   with k5 = 0.0003
   GO:0008856, EC 3.1.11.1
6. Rad24independentExo1Activation: Exo1I [nucleus] => Exo1A [nucleus]
   rate = k6a * Exo1I * kalive
   with k6a = 5e-05
   GO:0032075
7. Rad24dependentExo1Activation: Exo1I [nucleus] + Rad24 [nucleus] => Exo1A [nucleus] + Rad24 [nucleus]
   rate = k6b * Exo1I * Rad24 * kalive
   with k6b = 0.0005
   GO:0032075
8. Rad17independentExo1Activity: Utelo [nucleus] + Exo1A [nucleus] => Utelo [nucleus] + Exo1A [nucleus] + ssDNA [nucleus]
   rate = k7a * Utelo * Exo1A * kalive
   with k7a = 3e-05
   GO:0008856
9. Rad17dependentExo1Activity: Rad17Utelo [nucleus] + Exo1A [nucleus] => Rad17Utelo [nucleus] + Exo1A [nucleus] + ssDNA [nucleus]
   rate = k7b * Rad17Utelo * Exo1A * kalive
   with k7b = 3e-05
   GO:0008856
10. RPAbinding-stage1: ssDNA [nucleus] + RPA [nucleus] => RPAssDNA1 [nucleus]
   rate = k8a * RPA * ssDNA * kalive
   with k8a = 0.001
   GO:0003676, GO:0005515
11. RPAbinding-stage2: ssDNA [nucleus] + RPAssDNA1 [nucleus] => RPAssDNA2 [nucleus]
   rate = k8b * RPAssDNA1 * ssDNA * kalive
   with k8b = 100
   GO:0003676, GO:0032403
12. RPAbinding-completed: ssDNA [nucleus] + RPAssDNA2 [nucleus] => RPAssDNA [nucleus]
   rate = k8c * RPAssDNA2 * ssDNA * kalive
   with k8c = 100
   GO:0003676, GO:0032403
13. Mec1binding: RPAssDNA [nucleus] + Mec1 [nucleus] => Mec1RPAssDNA [nucleus]
   rate = k8d * RPAssDNA * Mec1 * kalive
   with k8d = 0.004
   GO:0005515, GO:0006461
14. Rad9activation: Rad9Kin [nucleus] + Rad9I [nucleus] => Rad9Kin [nucleus] + Rad9A [nucleus]
   rate = k9 * Rad9Kin * Rad9I * kalive
   with k9 = 100
   GO:0030295
15. ExoXinhibition: ExoXA [nucleus] + Rad9A [nucleus] => ExoXI [nucleus] + Rad9A [nucleus]
   rate = ExoXA * k10a * Rad9A * kalive
   with k10a = 0.05
   GO:0004860
16. ExoXinhibition2: ExoXA [nucleus] + Rad9I [nucleus] => ExoXI [nucleus] + Rad9I [nucleus]
   rate = ExoXA * k10b * Rad9I * kalive
   with k10b = 0.05
   GO:0004860
17. Rad53activation: Rad53I [nucleus] + Rad9A [nucleus] => Rad53A [nucleus] + Rad9A [nucleus]
   rate = k11 * Rad53I * Rad9A * kalive
   with k11 = 1e-05
   GO:0030295
18. Chk1Activation: Chk1I [nucleus] + Rad9A [nucleus] => Chk1A [nucleus] + Rad9A [nucleus]
   rate = Chk1I * k12 * Rad9A * kalive
   with k12 = 0.00017
   GO:0030295
19. Exo1inhibition: Exo1A [nucleus] + Rad53A [nucleus] => Exo1I [nucleus] + Rad53A [nucleus]
   rate = Exo1A * k13 * Rad53A * kalive
   with k13 = 1
   GO:0004860
20. Dun1activation: Dun1I [nucleus] + Rad53A [nucleus] => Dun1A [nucleus] + Rad53A [nucleus]
   rate = Dun1I * k14 * Rad53A * kalive
   with k14 = 3.3e-06
   GO:0030295
21. Chk1cellArrest: Chk1A [nucleus] + G2Mon [nucleus] => Chk1A [nucleus] + G2Moff [nucleus]
   rate = Chk1A * G2Mon * k15 * kalive
   with k15 = 0.2
   GO:0007050
22. Dun1cellArrest: Dun1A [nucleus] + G2Mon [nucleus] => Dun1A [nucleus] + G2Moff [nucleus]
   rate = Dun1A * G2Mon * k16 * kalive
   with k16 = 0.1
   GO:0007050
23. SDNArepair1: Mec1RPAssDNA [nucleus] + S [nucleus] => Mec1 [nucleus] + RPA [nucleus] + S [nucleus] + 3 ssDNA [nucleus]
   rate = k17a * Mec1RPAssDNA * S * kalive
   with k17a = 0.05
   GO:0043241, GO:0006281
24. G2DNArepair1: G2 [nucleus] + G2Moff [nucleus] + Mec1RPAssDNA [nucleus] => G2 [nucleus] + G2Moff [nucleus] + Mec1 [nucleus] + RPA [nucleus] + 3 ssDNA [nucleus]
   rate = G2 * G2Moff * k17b * Mec1RPAssDNA * kalive
   with k17b = 0.05
   GO:0043241, GO:0006281
25. SDNArepair2: S [nucleus] + ssDNA [nucleus] => S [nucleus]
   rate = k18a * S * ssDNA * kalive
   with k18a = 0.001
   GO:0006308
26. G2DNArepair2: G2 [nucleus] + G2Moff [nucleus] + ssDNA [nucleus] => G2 [nucleus] + G2Moff [nucleus]
   rate = G2 * G2Moff * k18b * ssDNA * kalive
   with k18b = 1e-05
   GO:0006308
27. Recovery: Cdc13 [nucleus] + Rad17Utelo [nucleus] + recovery [nucleus] => Ctelo [nucleus] + Rad17 [nucleus] + recovery [nucleus]
   rate = Cdc13 * k19 * Rad17Utelo * recovery * kalive
   with k19 = 0.001
   GO:0005515, GO:0016233
28. G1cyclinSynthesis: G1 [nucleus] => G1cyclin [nucleus] + G1 [nucleus]
   rate = G1 * kc1 * kalive
   with kc1 = 0.16
   GO:0006412
29. ScyclinSynthesis: S [nucleus] => Scyclin [nucleus] + S [nucleus]
   rate = kc1 * S * kalive
   with kc1 = 0.16
   GO:0006412
30. G2cyclinSynthesis: G2 [nucleus] => G2cyclin [nucleus] + G2 [nucleus]
   rate = G2 * kc1 * kalive
   with kc1 = 0.16
   GO:0006412
31. McyclinSynthesis: M [nucleus] => Mcyclin [nucleus] + M [nucleus]
   rate = kc1 * M * kalive
   with kc1 = 0.16
   GO:0006412
32. G1toSGenesOn: G1Soff [nucleus] + G1 [nucleus] + G1CdkA [nucleus] => G1Son [nucleus] + G1 [nucleus] + G1CdkA [nucleus]
   rate = G1 * G1CdkA * G1Soff * kc2 * kalive
   with kc2 = 0.01
   GO:0007089
33. StoG2GenesOn: SG2off [nucleus] + S [nucleus] + SCdkA [nucleus] => SG2on [nucleus] + S [nucleus] + SCdkA [nucleus]
   rate = kc2 * S * SCdkA * SG2off * kalive
   with kc2 = 0.01
34. G2toMGenesOn: G2Moff [nucleus] + G2 [nucleus] + G2CdkA [nucleus] => G2Mon [nucleus] + G2 [nucleus] + G2CdkA [nucleus]
   rate = G2 * G2CdkA * G2Moff * kc2 * kalive
   with kc2 = 0.01
   GO:0031572
35. MtoG1GenesOn: MG1off [nucleus] + M [nucleus] + MCdkA [nucleus] => MG1on [nucleus] + M [nucleus] + MCdkA [nucleus]
   rate = kc2 * M * MCdkA * MG1off * kalive
   with kc2 = 0.01
36. G1cyclinDegradation: G1cyclin [nucleus] => sink [nucleus]
   rate = G1cyclin * kc3 * kalive
   with kc3 = 0.0012
   GO:0008054
37. ScyclinDegradation: Scyclin [nucleus] => sink [nucleus]
   rate = kc3 * Scyclin * kalive
   with kc3 = 0.0012
   GO:0008054
38. G2cyclinDegradation: G2cyclin [nucleus] => sink [nucleus]
   rate = G2cyclin * kc3 * kalive
   with kc3 = 0.0012
   GO:0008054
39. McyclinDegradation: Mcyclin [nucleus] => sink [nucleus]
   rate = kc3 * Mcyclin * kalive
   with kc3 = 0.0012
   GO:0008054
40. G1toSProgession: G1 [nucleus] + G1CdkA [nucleus] + G1Son [nucleus] => G1CdkI [nucleus] + G1Soff [nucleus] + S [nucleus]
   rate = G1 * G1CdkA * G1Son * kc4 * kalive
   with kc4 = 0.01
   GO:0000082
41. StoG2Progession: S [nucleus] + SCdkA [nucleus] + SG2on [nucleus] => G2 [nucleus] + SCdkI [nucleus] + SG2off [nucleus]
   rate = kc4 * S * SCdkA * SG2on * kalive
   with kc4 = 0.01
42. G2toMProgession: G2 [nucleus] + G2CdkA [nucleus] + G2Mon [nucleus] => G2CdkI [nucleus] + G2Moff [nucleus] + M [nucleus]
   rate = G2 * G2CdkA * G2Mon * kc4 * kalive
   with kc4 = 0.01
   GO:0000086
43. MtoG1Progession: M [nucleus] + MCdkA [nucleus] + MG1on [nucleus] => budscar [cellMembrane] + G1 [nucleus] + MCdkI [nucleus] + MG1off [nucleus]
   rate = kc4 * M * MCdkA * MG1on * kalive
   with kc4 = 0.01
   GO:0000216

Parameters
kalive = 1

Events
- Rad9KinaseActivation: when Mec1RPAssDNA >= 800, set Rad9Kin = 1
- ssDNAremoval: when Mec1RPAssDNA + RPAssDNA + ssDNA <= 1, set recovery = 1, Mec1RPAssDNA = 0, RPAssDNA = 0, ssDNA = 0
- G2MRecoveryCompleted: when G2 = 1 and Rad17Utelo = 0, set G2Mon = 1, G2Moff = 0, recovery = 0, Rad9A = 0, Rad9I = 20, Chk1A = 0, Chk1I = 60, Dun1A = 0, Dun1I = 3000, Exo1A = 0, Exo1I = 670, ExoXA = 0, ExoXI = 70, Rad53I = 6900, Rad53A = 0
- SphaseRecoveryCompleted: when Rad17Utelo = 0, set recovery = 0
- G1CdkActivation: when G1cyclin > 100, set G1CdkA = 1, G1CdkI = 0
- SCdkActivation: when Scyclin > 100, set SCdkA = 1, SCdkI = 0
- G2CdkActivation: when G2cyclin > 100, set G2CdkA = 1, G2CdkI = 0
- MCdkActivation: when Mcyclin > 100, set MCdkA = 1, MCdkI = 0
- CellDeath: when Mec1RPAssDNA + RPAssDNA + ssDNA >= 2000, set kalive = 0

This is Proctor2006_telomere (BioModels BIOMD0000000087).

Organism: Saccharomyces cerevisiae
Publication: PMID 17015293
Annotated as: KEGG sce04111, GO:0000075